blood coagulation - tissue factor pathway

Organisms with evidence: not recorded in this copy
Source: MetaCyc
The source copy stores no step order; order and directions below are inferred from shared metabolites.

Identifier: PWY66-432
Synonyms: blood coagulation - extrinsic pathway; extrinsic pathway
Expected taxonomic range: Mammalia

Reactions in order:
1. reaction without a stored equation (RXN66-680)
2. H2O + a factor VII => a factor VIIa (EC 3.4.21.38; 3.4.21.38-RXN)
   enzyme: coagulation factor VII activation, gene not recorded
3. H2O + a factor X => a factor Xa (EC 3.4.21.21; 3.4.21.21-RXN)
   enzyme: coagulation factor X activation, gene not recorded
4. H2O + a factor IX => a factor IXa (EC 3.4.21.27; 3.4.21.27-RXN)
   enzyme: coagulation factor IX activation, gene not recorded
5. reaction without a stored equation (RXN66-682)
6. H2O + a prothrombin => a peptide + a thrombin + a peptide (EC 3.4.21.6; 3.4.21.6-RXN)
   enzyme: prothrombin activation, gene not recorded
7. a fibrinogen + 2 H2O => a fibrin + a fibrinopeptide A + a fibrinopeptide B (EC 3.4.21.5; 3.4.21.5-RXN)
   enzyme: fibrinogen activation, gene not recorded
8. H2O + a factor V => a factor Va (EC 3.4.21.95; 3.4.21.95-RXN)
   enzyme: coagulation factor V activation, gene not recorded
9. reaction without a stored equation (RXN66-681)
10. reaction without a stored equation (RXN66-683)
11. H2O + a factor X => a factor Xa (EC 3.4.21.22; 3.4.21.22-RXN)
   enzyme: coagulation factor X activation, gene not recorded
